Pathway: protein ubiquitination
Organism: Pongo abelii (Sumatran orangutan) (Pongo pygmaeus abelii) (part 2 of 2)

Class: Protein modification

Member: Kelch-like protein 20, gene KLHL20, UniProt Q5R7B8
  Location: Cytoplasm, perinuclear region. Golgi apparatus, trans-Golgi network. Cell projection, axon. Cell projection, dendrite
  Function: Substrate-specific adapter of a BCR (BTB-CUL3-RBX1) E3 ubiquitin-protein ligase complex involved in interferon response and anterograde Golgi to endosome transport. The BCR(KLHL20) E3 ubiquitin ligase complex mediates the ubiquitination of DAPK1, leading to its degradation by the proteasome, thereby acting as a negative regulator of apoptosis. The BCR(KLHL20) E3 ubiquitin ligase complex also specifically mediates 'Lys-33'-linked ubiquitination. Involved in anterograde Golgi to endosome transport by mediating 'Lys-33'-linked ubiquitination of CORO7, promoting interaction between CORO7 and EPS15, thereby facilitating actin polymerization and post-Golgi trafficking. Also acts as a regulator of endothelial migration during angiogenesis by controlling the activation of Rho GTPases. The BCR(KLHL20) E3 ubiquitin ligase complex acts as a regulator of neurite outgrowth by mediating ubiquitination and degradation of PDZ-RhoGEF/ARHGEF11 (By similarity).
Member: Kelch-like protein 3, gene KLHL3, UniProt Q5REP9
  Location: Cytoplasm, cytoskeleton. Cytoplasm, cytosol
  Function: Substrate-specific adapter of a BCR (BTB-CUL3-RBX1) E3 ubiquitin ligase complex that acts as a regulator of ion transport in the distal nephron. The BCR(KLHL3) complex acts by mediating ubiquitination and degradation of WNK1 and WNK4, two activators of Na-Cl cotransporter SLC12A3/NCC in distal convoluted tubule cells of kidney, thereby regulating NaCl reabsorption. The BCR(KLHL3) complex also mediates ubiquitination and degradation of WNK3 (By similarity). The BCR(KLHL3) complex also mediates ubiquitination of CLDN8, a tight-junction protein required for paracellular chloride transport in the kidney, leading to its degradation (By similarity).
  Evidence for the pathway: by similarity
Member: Leucine-rich repeat-containing protein 41, gene LRRC41, UniProt Q5R9H2
  Function: Probable substrate recognition component of an ECS (Elongin BC-CUL2/5-SOCS-box protein) E3 ubiquitin ligase complex which mediates the ubiquitination and subsequent proteasomal degradation of target proteins.
Member: Leucine-zipper-like transcriptional regulator 1, gene LZTR1, UniProt Q5R4Q7
  Location: Endomembrane system. Recycling endosome. Golgi apparatus
  Function: Substrate-specific adapter of a BCR (BTB-CUL3-RBX1) E3 ubiquitin-protein ligase complex that mediates ubiquitination of Ras GTPases (M-Ras/MRAS, K-Ras/KRAS, N-Ras/NRAS and H-Ras/HRAS) and Ras-like protein RIT1 (By similarity). Acts as a negative regulator of RAS-MAPK signaling by controlling Ras levels and decreasing Ras association with membranes (By similarity).
  Evidence for the pathway: by similarity
Member: E3 ubiquitin-protein ligase MARCHF6, gene MARCHF6, UniProt Q5R9W1, EC 2.3.2.27
  S-ubiquitinyl-[E2 ubiquitin-conjugating enzyme]-L-cysteine + [acceptor protein]-L-lysine = [E2 ubiquitin-conjugating enzyme]-L-cysteine + N(6)-ubiquitinyl-[acceptor protein]-L-lysine.
  Location: Endoplasmic reticulum membrane; Multi-pass membrane protein
  Evidence for the pathway: by similarity
Member: E3 ubiquitin-protein ligase MARCHF7, gene MARCHF7, UniProt Q5R9W2, EC 2.3.2.27
  S-ubiquitinyl-[E2 ubiquitin-conjugating enzyme]-L-cysteine + [acceptor protein]-L-lysine = [E2 ubiquitin-conjugating enzyme]-L-cysteine + N(6)-ubiquitinyl-[acceptor protein]-L-lysine.
  Location: Cytoplasm
Member: E3 ubiquitin-protein ligase NEDD4-like, gene NEDD4L, UniProt Q5RBF2, EC 2.3.2.26
  S-ubiquitinyl-[E2 ubiquitin-conjugating enzyme]-L-cysteine + [acceptor protein]-L-lysine = [E2 ubiquitin-conjugating enzyme]-L-cysteine + N(6)-ubiquitinyl-[acceptor protein]-L-lysine.
  Regulation: Activated by NDFIP1- and NDFIP2-binding.
  Location: Cytoplasm. Golgi apparatus. Endosome, multivesicular body
Member: E3 ubiquitin-protein ligase Praja-2, gene PJA2, UniProt Q5R4R1, EC 2.3.2.27
  S-ubiquitinyl-[E2 ubiquitin-conjugating enzyme]-L-cysteine + [acceptor protein]-L-lysine = [E2 ubiquitin-conjugating enzyme]-L-cysteine + N(6)-ubiquitinyl-[acceptor protein]-L-lysine.
  Location: Cytoplasm. Cell membrane. Endoplasmic reticulum membrane; Peripheral membrane protein. Golgi apparatus membrane; Peripheral membrane protein. Synapse. Postsynaptic density. Cytoplasm, cytoskeleton, microtubule organizing center, centrosome
  Function: Has E2-dependent E3 ubiquitin-protein ligase activity. Responsible for ubiquitination of cAMP-dependent protein kinase type I and type II-alpha/beta regulatory subunits and for targeting them for proteasomal degradation. Essential for PKA-mediated long-term memory processes. Through the ubiquitination of MFHAS1, positively regulates the TLR2 signaling pathway that leads to the activation of the downstream p38 and JNK MAP kinases and promotes the polarization of macrophages toward the pro-inflammatory M1 phenotype. Plays a role in ciliogenesis by ubiquitinating OFD1.
  Evidence for the pathway: by similarity
Member: E3 ubiquitin-protein ligase Arkadia, gene RNF111, UniProt Q5R476, EC 2.3.2.27
  S-ubiquitinyl-[E2 ubiquitin-conjugating enzyme]-L-cysteine + [acceptor protein]-L-lysine = [E2 ubiquitin-conjugating enzyme]-L-cysteine + N(6)-ubiquitinyl-[acceptor protein]-L-lysine.
  Regulation: Binds free ubiquitin non-covalently via its RING-type zinc finger. Ubiquitin-binding leads to enhance the E3 ubiquitin-protein ligase activity by stabilizing the ubiquitin-conjugating enzyme E2 (donor ubiquitin) in the 'closed' conformation and activating ubiquitin transfer.
  Location: Nucleus. Cytoplasm. Nucleus, PML body
  Evidence for the pathway: by similarity
Member: E3 ubiquitin-protein ligase RNF128, gene RNF128, UniProt Q5RF74, EC 2.3.2.27
  S-ubiquitinyl-[E2 ubiquitin-conjugating enzyme]-L-cysteine + [acceptor protein]-L-lysine = [E2 ubiquitin-conjugating enzyme]-L-cysteine + N(6)-ubiquitinyl-[acceptor protein]-L-lysine.
  Location: Cytoplasm. Endomembrane system; Single-pass membrane protein. Cytoplasm, cytoskeleton. Cytoplasm, perinuclear region
  Evidence for the pathway: by similarity
Member: E3 ubiquitin-protein ligase RNF13, gene RNF13, UniProt Q5RCV8, EC 2.3.2.27
  S-ubiquitinyl-[E2 ubiquitin-conjugating enzyme]-L-cysteine + [acceptor protein]-L-lysine = [E2 ubiquitin-conjugating enzyme]-L-cysteine + N(6)-ubiquitinyl-[acceptor protein]-L-lysine.
  Location: Endoplasmic reticulum membrane; Single-pass type I membrane protein. Late endosome membrane; Single-pass type I membrane protein. Lysosome membrane; Single-pass type I membrane protein. Nucleus inner membrane; Single-pass type I membrane protein
  Function: E3 ubiquitin-protein ligase that regulates cell proliferation. Involved in apoptosis regulation. Mediates ER stress-induced activation of JNK signaling pathway and apoptosis by promoting ERN1 activation and splicing of XBP1 mRNA. Also involved in protein trafficking and localization.
  Evidence for the pathway: by similarity
Member: E3 ubiquitin-protein ligase RNF139, gene RNF139, UniProt Q5RBT7, EC 2.3.2.27
  S-ubiquitinyl-[E2 ubiquitin-conjugating enzyme]-L-cysteine + [acceptor protein]-L-lysine = [E2 ubiquitin-conjugating enzyme]-L-cysteine + N(6)-ubiquitinyl-[acceptor protein]-L-lysine.
  Location: Endoplasmic reticulum membrane; Multi-pass membrane protein
  Evidence for the pathway: by similarity
Member: E3 ubiquitin-protein ligase RNF146, gene RNF146, UniProt Q5REL3, EC 2.3.2.27
  S-ubiquitinyl-[E2 ubiquitin-conjugating enzyme]-L-cysteine + [acceptor protein]-L-lysine = [E2 ubiquitin-conjugating enzyme]-L-cysteine + N(6)-ubiquitinyl-[acceptor protein]-L-lysine.
  Regulation: The RING-type domain is predominantly in an inactive state. Poly-ADP-ribose-binding triggers the allosteric switch to the RING-active state, promoting E3 ubiquitin-protein ligase activity.
  Location: Cytoplasm, cytosol. Nucleus
  Evidence for the pathway: by similarity
Member: E3 ubiquitin-protein ligase RNF180, gene RNF180, UniProt Q5RAK3, EC 2.3.2.27
  S-ubiquitinyl-[E2 ubiquitin-conjugating enzyme]-L-cysteine + [acceptor protein]-L-lysine = [E2 ubiquitin-conjugating enzyme]-L-cysteine + N(6)-ubiquitinyl-[acceptor protein]-L-lysine.
  Location: Endoplasmic reticulum membrane; Single-pass membrane protein. Nucleus envelope
  Function: E3 ubiquitin-protein ligase which promotes polyubiquitination and degradation by the proteasome pathway of ZIC2.
Member: E3 ubiquitin-protein ligase RNF185, gene RNF185, UniProt Q5RFK9, EC 2.3.2.27
  S-ubiquitinyl-[E2 ubiquitin-conjugating enzyme]-L-cysteine + [acceptor protein]-L-lysine = [E2 ubiquitin-conjugating enzyme]-L-cysteine + N(6)-ubiquitinyl-[acceptor protein]-L-lysine.
  Location: Mitochondrion outer membrane; Multi-pass membrane protein. Endoplasmic reticulum membrane; Multi-pass membrane protein
  Evidence for the pathway: by similarity
Member: E3 ubiquitin-protein ligase RING2, gene RNF2, UniProt Q5R9J5, EC 2.3.2.27
  S-ubiquitinyl-[E2 ubiquitin-conjugating enzyme]-L-cysteine + [acceptor protein]-L-lysine = [E2 ubiquitin-conjugating enzyme]-L-cysteine + N(6)-ubiquitinyl-[acceptor protein]-L-lysine.
  Location: Nucleus. Cytoplasm. Chromosome
  Function: E3 ubiquitin-protein ligase that mediates monoubiquitination of 'Lys-119' of histone H2A (H2AK119Ub), thereby playing a central role in histone code and gene regulation. H2AK119Ub gives a specific tag for epigenetic transcriptional repression and participates in X chromosome inactivation of female mammals. May be involved in the initiation of both imprinted and random X inactivation. Essential component of a Polycomb group (PcG) multiprotein PRC1-like complex, a complex class required to maintain the transcriptionally repressive state of many genes, including Hox genes, throughout development. PcG PRC1 complex acts via chromatin remodeling and modification of histones, rendering chromatin heritably changed in its expressibility. E3 ubiquitin-protein ligase activity is enhanced by BMI1/PCGF4. Acts as the main E3 ubiquitin ligase on histone H2A of the PRC1 complex, while RING1 may rather act as a modulator of RNF2/RING2 activity. Plays a role in the transcriptional repression of genes that are required for pluripotency in embryonic stem cells, thereby contributing to differentiation of the ectodermal and endodermal germ layers. Association with the chromosomal DNA is cell-cycle dependent. In resting B- and T-lymphocytes, interaction with AURKB leads to block its activity, thereby maintaining transcription in resting lymphocytes. Also acts as a negative regulator of autophagy by mediating ubiquitination of AMBRA1, leading to its subsequent degradation.
  Evidence for the pathway: by similarity
Member: E3 ubiquitin-protein ligase RNF212B, gene RNF212B, UniProt Q5RBV9, EC 2.3.2.27
  S-ubiquitinyl-[E2 ubiquitin-conjugating enzyme]-L-cysteine + [acceptor protein]-L-lysine = [E2 ubiquitin-conjugating enzyme]-L-cysteine + N(6)-ubiquitinyl-[acceptor protein]-L-lysine.
  Location: Chromosome
  Function: Ubiquitin E3 ligase that acts as a crucial factor for crossing-over (CO) formation during meiosis. Essential for normal prophase I progression and for ensuring appropriate CO designation in meiosis. Recruits key components of the cross-over machinery either directly ou indirectly, leading to the activation of the MutL-gamma complex. The function of RNF212B in CO designation is dependent on its catalytic activity.
  Evidence for the pathway: by similarity
Member: E3 ubiquitin-protein ligase RNF34, gene RNF34, UniProt Q5NVC7, EC 2.3.2.27
  S-ubiquitinyl-[E2 ubiquitin-conjugating enzyme]-L-cysteine + [acceptor protein]-L-lysine = [E2 ubiquitin-conjugating enzyme]-L-cysteine + N(6)-ubiquitinyl-[acceptor protein]-L-lysine.
  Location: Cell membrane; Peripheral membrane protein. Endomembrane system; Peripheral membrane protein. Nucleus. Nucleus speckle. Cytoplasm, cytosol
  Function: E3 ubiquitin-protein ligase that regulates several biological processes through the ubiquitin-mediated proteasomal degradation of various target proteins. Ubiquitinates the caspases CASP8 and CASP10, promoting their proteasomal degradation, to negatively regulate cell death downstream of death domain receptors in the extrinsic pathway of apoptosis. May mediate 'Lys-48'-linked polyubiquitination of RIPK1 and its subsequent proteasomal degradation thereby indirectly regulating the tumor necrosis factor-mediated signaling pathway. Negatively regulates p53/TP53 through its direct ubiquitination and targeting to proteasomal degradation. Indirectly, may also negatively regulate p53/TP53 through ubiquitination and degradation of SFN. Mediates PPARGC1A proteasomal degradation probably through ubiquitination thereby indirectly regulating the metabolism of brown fat cells. Possibly involved in innate immunity, through 'Lys-48'-linked polyubiquitination of NOD1 and its subsequent proteasomal degradation.
  Evidence for the pathway: by similarity
Member: E3 ubiquitin-protein ligase BRE1B, gene RNF40, UniProt Q5RAU7, EC 2.3.2.27
  S-ubiquitinyl-[E2 ubiquitin-conjugating enzyme]-L-cysteine + [acceptor protein]-L-lysine = [E2 ubiquitin-conjugating enzyme]-L-cysteine + N(6)-ubiquitinyl-[acceptor protein]-L-lysine.
  Location: Nucleus
Member: E3 ubiquitin-protein ligase NRDP1, gene RNF41, UniProt Q5R7T5, EC 2.3.2.27
  S-ubiquitinyl-[E2 ubiquitin-conjugating enzyme]-L-cysteine + [acceptor protein]-L-lysine = [E2 ubiquitin-conjugating enzyme]-L-cysteine + N(6)-ubiquitinyl-[acceptor protein]-L-lysine.
Member: E3 ubiquitin-protein ligase RNF8, gene RNF8, UniProt Q5R4I2, EC 2.3.2.27
  S-ubiquitinyl-[E2 ubiquitin-conjugating enzyme]-L-cysteine + [acceptor protein]-L-lysine = [E2 ubiquitin-conjugating enzyme]-L-cysteine + N(6)-ubiquitinyl-[acceptor protein]-L-lysine.
  Location: Nucleus. Cytoplasm. Midbody. Chromosome, telomere
  Function: E3 ubiquitin-protein ligase that plays a key role in DNA damage signaling via 2 distinct roles: by mediating the 'Lys-63'-linked ubiquitination of histones H2A and H2AX and promoting the recruitment of DNA repair proteins at double-strand breaks (DSBs) sites, and by catalyzing 'Lys-48'-linked ubiquitination to remove target proteins from DNA damage sites. Following DNA DSBs, it is recruited to the sites of damage by ATM-phosphorylated MDC1 and catalyzes the 'Lys-63'-linked ubiquitination of histones H2A and H2AX, thereby promoting the formation of TP53BP1 and BRCA1 ionizing radiation-induced foci (IRIF). Also controls the recruitment of UIMC1-BRCC3 (RAP80-BRCC36) and PAXIP1/PTIP to DNA damage sites. Promotes the recruitment of NBN to DNA damage sites by catalyzing 'Lys-6'-linked ubiquitination of NBN. Also recruited at DNA interstrand cross-links (ICLs) sites and catalyzes 'Lys-63'-linked ubiquitination of histones H2A and H2AX, leading to recruitment of FAAP20 and Fanconi anemia (FA) complex, followed by interstrand cross-link repair. H2A ubiquitination also mediates the ATM-dependent transcriptional silencing at regions flanking DSBs in cis, a mechanism to avoid collision between transcription and repair intermediates. Promotes the formation of 'Lys-63'-linked polyubiquitin chains via interactions with the specific ubiquitin-conjugating UBE2N/UBC13 and ubiquitinates non-histone substrates such as PCNA. Substrates that are polyubiquitinated at 'Lys-63' are usually not targeted for degradation. Also catalyzes the formation of 'Lys-48'-linked polyubiquitin chains via interaction with the ubiquitin-conjugating UBE2L6/UBCH8, leading to degradation of substrate proteins such as CHEK2, JMJD2A/KDM4A and KU80/XRCC5: it is still unclear how the preference toward 'Lys-48'- versus 'Lys-63'-linked ubiquitination is regulated but it could be due to RNF8 ability to interact with specific E2 specific ligases. For instance, interaction with phosphorylated HERC2 promotes the association between RNF8 and UBE2N/UBC13 and favors the specific formation of 'Lys-63'-linked ubiquitin chains. Promotes non-homologous end joining (NHEJ) by promoting the 'Lys-48'-linked ubiquitination and degradation the of KU80/XRCC5. Following DNA damage, mediates the ubiquitination and degradation of JMJD2A/KDM4A in collaboration with RNF168, leading to unmask H4K20me2 mark and promote the recruitment of TP53BP1 at DNA damage sites (By similarity). Following DNA damage, mediates the ubiquitination and degradation of POLD4/p12, a subunit of DNA polymerase delta. In the absence of POLD4, DNA polymerase delta complex exhibits higher proofreading activity (By similarity). In addition to its function in damage signaling, also plays a role in higher-order chromatin structure by mediating extensive chromatin decondensation. Involved in the activation of ATM by promoting histone H2B ubiquitination, which indirectly triggers histone H4 'Lys-16' acetylation (H4K16ac), establishing a chromatin environment that promotes efficient activation of ATM kinase. Required in the testis, where it plays a role in the replacement of histones during spermatogenesis. At uncapped telomeres, promotes the joining of deprotected chromosome ends by inducing H2A ubiquitination and TP53BP1 recruitment, suggesting that it may enhance cancer development by aggravating telomere-induced genome instability in case of telomeric crisis. Promotes the assembly of RAD51 at DNA DSBs in the absence of BRCA1 and TP53BP1 Also involved in class switch recombination in immune system, via its role in regulation of DSBs repair. May be required for proper exit from mitosis after spindle checkpoint activation and may regulate cytokinesis. May play a role in the regulation of RXRA-mediated transcriptional activity. Not involved in RXRA ubiquitination by UBE2E2 (By similarity).
  Evidence for the pathway: by sequence model
Member: E3 ubiquitin-protein ligase SH3RF1, gene SH3RF1, UniProt Q5RBR0, EC 2.3.2.27
  S-ubiquitinyl-[E2 ubiquitin-conjugating enzyme]-L-cysteine + [acceptor protein]-L-lysine = [E2 ubiquitin-conjugating enzyme]-L-cysteine + N(6)-ubiquitinyl-[acceptor protein]-L-lysine.
  Location: Cytoplasm, perinuclear region. Cell projection, lamellipodium. Golgi apparatus, trans-Golgi network
Member: S-phase kinase-associated protein 1, gene SKP1, UniProt Q5R512
  Regulation: In oocytes and preimplantation embryos, SCF ubiquitin ligase complexes are maintained inactive by cytoplasmic lattices.
  Location: Chromosome, centromere
  Function: Essential component of the SCF (SKP1-CUL1-F-box protein) ubiquitin ligase complex, which mediates the ubiquitination of proteins involved in cell cycle progression, signal transduction and transcription (By similarity). In the SCF complex, serves as an adapter that links the F-box protein to CUL1 (By similarity). The E3 ubiquitin-protein ligase activity is regulated by the COP9 signalosome (CSN), which restores the ligase to its inactive state and resets the ligase for substrate recognition by reversing the activating neddylation on the cullin (By similarity). The functional specificity of the SCF complex depends on the F-box protein as substrate recognition component (By similarity). SCF(BTRC) and SCF(FBXW11) direct ubiquitination of CTNNB1 and participate in Wnt signaling. SCF(FBXW11) directs ubiquitination of phosphorylated NFKBIA. SCF(BTRC) directs ubiquitination of NFKBIB, NFKBIE, ATF4, SMAD3, SMAD4, CDC25A, FBXO5, CEP68 and probably NFKB2. SCF(SKP2) directs ubiquitination of phosphorylated CDKN1B/p27kip and is involved in regulation of G1/S transition. SCF(SKP2) directs ubiquitination of ORC1, CDT1, RBL2, ELF4, CDKN1A, RAG2, FOXO1A, and probably MYC and TAL1. SCF(FBXW7) directs ubiquitination of cyclin E, NOTCH1 released notch intracellular domain (NICD), and probably PSEN1. SCF(FBXW2) directs ubiquitination of GCM1. SCF(FBXO32) directs ubiquitination of MYOD1. SCF(FBXO7) directs ubiquitination of BIRC2 and DLGAP5. SCF(FBXO33) directs ubiquitination of YBX1. SCF(FBXO11) directs ubiquitination of BCL6 and DTL but does not seem to direct ubiquitination of TP53. SCF(BTRC) mediates the ubiquitination of NFKBIA at 'Lys-21' and 'Lys-22'; the degradation frees the associated NFKB1-RELA dimer to translocate into the nucleus and to activate transcription. SCF(CCNF) directs ubiquitination of CCP110. SCF(FBXL3) and SCF(FBXL21) direct ubiquitination of CRY1 and CRY2. SCF(FBXO9) directs ubiquitination of TTI1 and TELO2 (By similarity). SCF(FBXO10) directs ubiquitination of BCL2. Core component of the Cul7-RING(FBXW8) ubiquitin ligase complex, which mediates the ubiquitination and subsequent proteasomal degradation of target proteins (By similarity). Also acts as a core component of the Cul1-RING(FBXL4) ubiquitin ligase complex, which mediates the ubiquitination and subsequent proteasomal degradation of BNIP3 and BNIP3L (By similarity). Cooperates with FBXO47 to promote centromere pairing and prevent premature chromosome desynapsis during meiotic prophase I (By similarity).
  Evidence for the pathway: by similarity
Member: Suppressor of cytokine signaling 4, gene SOCS4, UniProt Q5RDX2
  Function: SOCS family proteins form part of a classical negative feedback system that regulates cytokine signal transduction. Substrate-recognition component of a SCF-like ECS (Elongin BC-CUL2/5-SOCS-box protein) E3 ubiquitin-protein ligase complex which mediates the ubiquitination and subsequent proteasomal degradation of target proteins. Inhibits EGF signaling by mediating the degradation of the Tyr-phosphorylated EGF receptor/EGFR (By similarity).
Member: Suppressor of cytokine signaling 6, gene SOCS6, UniProt Q5RCM6
  Function: SOCS family proteins form part of a classical negative feedback system that regulates cytokine signal transduction. May be a substrate recognition component of a SCF-like ECS (Elongin BC-CUL2/5-SOCS-box protein) E3 ubiquitin-protein ligase complex which mediates the ubiquitination and subsequent proteasomal degradation of target proteins. Regulates KIT degradation by ubiquitination of the tyrosine-phosphorylated receptor (By similarity).
Member: Speckle-type POZ protein, gene SPOP, UniProt Q5NVK7
  Location: Nucleus. Nucleus speckle
  Function: Component of a cullin-RING-based BCR (BTB-CUL3-RBX1) E3 ubiquitin-protein ligase complex that mediates the ubiquitination of target proteins, leading most often to their proteasomal degradation. In complex with CUL3, involved in ubiquitination and proteasomal degradation of BRMS1, DAXX, PDX1/IPF1, GLI2 and GLI3. In complex with CUL3, involved in ubiquitination of MACROH2A1 and BMI1; this does not lead to their proteasomal degradation. Inhibits transcriptional activation of PDX1/IPF1 targets, such as insulin, by promoting PDX1/IPF1 degradation. The cullin-RING-based BCR (BTB-CUL3-RBX1) E3 ubiquitin-protein ligase complex containing homodimeric SPOP has higher ubiquitin ligase activity than the complex that contains the heterodimer formed by SPOP and SPOPL. Involved in the regulation of bromodomain and extra-terminal motif (BET) proteins BRD2, BRD3, BRD4 stability.Plays an essential role for proper translation, but not for their degradation, of critical DNA replication licensing factors CDT1 and CDC6, thereby participating in DNA synthesis and cell proliferation. Regulates interferon regulatory factor 1/IRF1 proteasomal turnover by targeting S/T-rich degrons in IRF1 (By similarity). Involved in ubiquitination of BRDT and promotes its degradation, thereby regulates histone removal in early condensing spermatids prior to histone-to-protamine exchange (By similarity).
  Evidence for the pathway: by similarity
Member: BTB/POZ domain-containing adapter for CUL3-mediated RhoA degradation protein 2, gene TNFAIP1, UniProt Q5RBH4
  Location: Cytoplasm. Nucleus. Endosome
  Function: Substrate-specific adapter of a BCR (BTB-CUL3-RBX1) E3 ubiquitin-protein ligase complex involved in regulation of cytoskeleton structure. The BCR(TNFAIP1) E3 ubiquitin ligase complex mediates the ubiquitination of RHOA, leading to its degradation by the proteasome, thereby regulating the actin cytoskeleton and cell migration. Its interaction with RHOB may regulate apoptosis. May enhance the PCNA-dependent DNA polymerase delta activity (By similarity).
Member: E3 ubiquitin-protein ligase TRIM35, gene TRIM35, UniProt Q5RBG2, EC 2.3.2.27
  S-ubiquitinyl-[E2 ubiquitin-conjugating enzyme]-L-cysteine + [acceptor protein]-L-lysine = [E2 ubiquitin-conjugating enzyme]-L-cysteine + N(6)-ubiquitinyl-[acceptor protein]-L-lysine.
  Location: Cytoplasm. Nucleus
  Function: E3 ubiquitin-protein ligase that participates in multiple biological processes including cell death, glucose metabolism, and in particular, the innate immune response. Mediates 'Lys-63'-linked polyubiquitination of TRAF3 thereby promoting type I interferon production via RIG-I signaling pathway. Can also catalyze 'Lys-48'-linked polyubiquitination and proteasomal degradation of viral proteins such as influenza virus PB2. Acts as a negative feedback regulator of TLR7- and TLR9-triggered signaling. Mechanistically, promotes the 'Lys-48'-linked ubiquitination of IRF7 and induces its degradation via a proteasome-dependent pathway. Reduces FGFR1-dependent tyrosine phosphorylation of PKM, inhibiting PKM-dependent lactate production, glucose metabolism, and cell growth.
Member: Tripartite motif-containing protein 5, gene TRIM5, UniProt Q5C8T8, EC 2.3.2.27
  S-ubiquitinyl-[E2 ubiquitin-conjugating enzyme]-L-cysteine + [acceptor protein]-L-lysine = [E2 ubiquitin-conjugating enzyme]-L-cysteine + N(6)-ubiquitinyl-[acceptor protein]-L-lysine.
  Location: Cytoplasm. Nucleus
  Function: Capsid-specific restriction factor that prevents infection from non-host-adapted retroviruses. Blocks viral replication early in the life cycle, after viral entry but before reverse transcription. In addition to acting as a capsid-specific restriction factor, also acts as a pattern recognition receptor that activates innate immune signaling in response to the retroviral capsid lattice. Binding to the viral capsid triggers its E3 ubiquitin ligase activity, and in concert with the heterodimeric ubiquitin conjugating enzyme complex UBE2V1-UBE2N (also known as UBC13-UEV1A complex) generates 'Lys-63'-linked polyubiquitin chains, which in turn are catalysts in the autophosphorylation of the MAP3K7/TAK1 complex (includes TAK1, TAB2, and TAB3). Activation of the MAP3K7/TAK1 complex by autophosphorylation results in the induction and expression of NF-kappa-B and MAPK-responsive inflammatory genes, thereby leading to an innate immune response in the infected cell. Plays a role in regulating autophagy through activation of autophagy regulator BECN1 by causing its dissociation from its inhibitors BCL2 and TAB2.
Member: Ubiquitin-conjugating enzyme E2 D3, gene UBE2D3, UniProt Q5R4V7, EC 2.3.2.23, 2.3.2.24
  S-ubiquitinyl-[E1 ubiquitin-activating enzyme]-L-cysteine + [E2 ubiquitin-conjugating enzyme]-L-cysteine = [E1 ubiquitin-activating enzyme]-L-cysteine + S-ubiquitinyl-[E2 ubiquitin-conjugating enzyme]-L-cysteine.
  S-ubiquitinyl-[E1 ubiquitin-activating enzyme]-L-cysteine + [acceptor protein]-L-lysine = [E1 ubiquitin-activating enzyme]-L-cysteine + N(6)-monoubiquitinyl-[acceptor protein]-L-lysine.
  Regulation: In oocytes and preimplantation embryos, E2 ubiquitin-protein transferase activity is inhibited by cytoplasmic lattices, which trap UBE2D3 in a compact autoinhibited conformation.
  Location: Cell membrane; Peripheral membrane protein. Endosome membrane; Peripheral membrane protein
  Evidence for the pathway: by sequence model
Member: Ubiquitin-conjugating enzyme E2 G2, gene UBE2G2, UniProt Q5RF84, EC 2.3.2.23
  S-ubiquitinyl-[E1 ubiquitin-activating enzyme]-L-cysteine + [E2 ubiquitin-conjugating enzyme]-L-cysteine = [E1 ubiquitin-activating enzyme]-L-cysteine + S-ubiquitinyl-[E2 ubiquitin-conjugating enzyme]-L-cysteine.
  Location: Endoplasmic reticulum. Lipid droplet
  Function: Accepts ubiquitin from the E1 complex and catalyzes its covalent attachment to other proteins. In vitro catalyzes 'Lys-48'-linked polyubiquitination. Involved in endoplasmic reticulum-associated degradation (ERAD). Required for sterol-induced ubiquitination of 3-hydroxy-3-methylglutaryl coenzyme A reductase and its subsequent proteasomal degradation.
  Evidence for the pathway: by sequence model
Member: Ubiquitin-conjugating enzyme E2 L3, gene UBE2L3, UniProt Q5R5I4, EC 2.3.2.23
  S-ubiquitinyl-[E1 ubiquitin-activating enzyme]-L-cysteine + [E2 ubiquitin-conjugating enzyme]-L-cysteine = [E1 ubiquitin-activating enzyme]-L-cysteine + S-ubiquitinyl-[E2 ubiquitin-conjugating enzyme]-L-cysteine.
  Location: Nucleus. Cytoplasm
  Evidence for the pathway: by sequence model
Member: Ubiquitin-conjugating enzyme E2 N, gene UBE2N, UniProt Q5R7J6, EC 2.3.2.23
  S-ubiquitinyl-[E1 ubiquitin-activating enzyme]-L-cysteine + [E2 ubiquitin-conjugating enzyme]-L-cysteine = [E1 ubiquitin-activating enzyme]-L-cysteine + S-ubiquitinyl-[E2 ubiquitin-conjugating enzyme]-L-cysteine.
  Regulation: Activity is inhibited by binding to OTUB1, which prevents 'Lys-63'-linked polyubiquitination (By similarity). Activity is inhibited by GPS2, leading to prevent 'Lys-63'-linked polyubiquitination (By similarity).
  Function: The UBE2V1-UBE2N and UBE2V2-UBE2N heterodimers catalyze the synthesis of non-canonical 'Lys-63'-linked polyubiquitin chains. This type of polyubiquitination does not lead to protein degradation by the proteasome. Mediates transcriptional activation of target genes. Plays a role in the control of progress through the cell cycle and differentiation. Plays a role in the error-free DNA repair pathway and contributes to the survival of cells after DNA damage. Acts together with the E3 ligases, HLTF and SHPRH, in the 'Lys-63'-linked poly-ubiquitination of PCNA upon genotoxic stress, which is required for DNA repair. Appears to act together with E3 ligase RNF5 in the 'Lys-63'-linked polyubiquitination of JKAMP thereby regulating JKAMP function by decreasing its association with components of the proteasome and ERAD. Promotes TRIM5 capsid-specific restriction activity and the UBE2V1-UBE2N heterodimer acts in concert with TRIM5 to generate 'Lys-63'-linked polyubiquitin chains which activate the MAP3K7/TAK1 complex which in turn results in the induction and expression of NF-kappa-B and MAPK-responsive inflammatory genes. Together with RNF135 and UB2V1, catalyzes the viral RNA-dependent 'Lys-63'-linked polyubiquitination of RIGI to activate the downstream signaling pathway that leads to interferon beta production (By similarity). UBE2V1-UBE2N together with TRAF3IP2 E3 ubiquitin ligase mediate 'Lys-63'-linked polyubiquitination of TRAF6, a component of IL17A-mediated signaling pathway.
  Evidence for the pathway: by sequence model
Member: E3 ubiquitin-protein ligase E3D, gene UBE3D, UniProt Q5RFG8, EC 2.3.2.26
  S-ubiquitinyl-[E2 ubiquitin-conjugating enzyme]-L-cysteine + [acceptor protein]-L-lysine = [E2 ubiquitin-conjugating enzyme]-L-cysteine + N(6)-ubiquitinyl-[acceptor protein]-L-lysine.
  Location: Cytoplasm
  Function: E3 ubiquitin-protein ligase which accepts ubiquitin from specific E2 ubiquitin-conjugating enzymes, and transfers it to substrates, generally promoting their degradation by the proteasome. Independently of its E3 ubiquitin-protein ligase activity, acts as an inhibitor of CPSF3 endonuclease activity by blocking CPSF3 active site.
  Evidence for the pathway: by similarity
Member: Ubiquitin conjugation factor E4 A, gene UBE4A, UniProt Q5R9G3, EC 2.3.2.27
  S-ubiquitinyl-[E2 ubiquitin-conjugating enzyme]-L-cysteine + [acceptor protein]-L-lysine = [E2 ubiquitin-conjugating enzyme]-L-cysteine + N(6)-ubiquitinyl-[acceptor protein]-L-lysine.
  Location: Cytoplasm
  Evidence for the pathway: by similarity
